Relations of Homo sapiens NANP in Comparative Toxicogenomics Database, through Pathway Commons
Pathway Commons computed the links between genes from records about chemicals. Many just mean that two genes share a chemical or a treatment in the cited papers.

NANP has its expression controlled by NOG [PMID 27188386].
NANP has its state changed by ABCC1 [PMID 12018890, 23052202, 26598702]; AQP9 [PMID 15336539, 16968895, 19100828, 23563754, 25953102, 26598702]; CSF3 [PMID 22940758, 26598702]; SLC2A1 [PMID 17064664, 26598702].
NANP is affected by 17beta-estradiol [PMID 31614463]; Arsenic Trioxide [PMID 26598702]; Silver [PMID 26014281]; aflatoxin B1 [PMID 30157460]; benzene-1,2,4-triol [PMID 24530881]; benzo[a]pyrene [PMID 30157460, 32234424]; benzo[a]pyrene diol epoxide I [PMID 20382639]; benzo[e]pyrene [PMID 30157460]; cisplatin [PMID 27392435]; copper(II) sulfate [PMID 19549813]; coumestrol [PMID 19167446]; dorsomorphin [PMID 27188386]; formaldehyde [PMID 20655997]; hydrogen peroxide [PMID 20044591]; methapyrilene [PMID 30157460]; nickel sulfate [PMID 22714537]; sodium arsenite [PMID 22714537]; sunitinib [PMID 31533062]; valproic acid [PMID 23179753, 24935251, 25979313, 26272509, 27188386, 29154799].